Organism: Homo sapiens

Subunits:
Gem-associated protein 4 (GEMIN4, UniProt P57678). The SMN complex plays a catalyst role in the assembly of small nuclear ribonucleoproteins (snRNPs), the building blocks of the spliceosome. Thereby, plays an important role in the splicing of cellular pre-mRNAs. Most spliceosomal snRNPs contain a common set of Sm proteins SNRPB, SNRPD1, SNRPD2, SNRPD3, SNRPE, SNRPF and SNRPG that assemble in a heptameric protein ring on the Sm site of the small nuclear RNA to form the core snRNP. In the cytosol, the Sm proteins SNRPD1, SNRPD2, SNRPE, SNRPF and SNRPG are trapped in an inactive 6S pICln-Sm complex by the chaperone CLNS1A that controls the assembly of the core snRNP. Dissociation by the SMN complex of CLNS1A from the trapped Sm proteins and their transfer to an SMN-Sm complex triggers the assembly of core snRNPs and their transport to the nucleus.
Galectin-1 (LGALS1, UniProt P09382). May regulate cell apoptosis and cell differentiation. Binds beta-galactoside. Binds CD45, CD3 and CD4. Inhibits CD45 protein phosphatase activity and therefore the dephosphorylation of Lyn kinase
Galectin-3 (LGALS3, UniProt P17931). Galactose-specific lectin which binds IgE. May mediate with the alpha-3, beta-1 integrin the stimulation by CSPG4 of endothelial cells migration. Together with DMBT1, required for terminal differentiation of columnar epithelial cells during early embryogenesis (By similarity). In the nucleus: acts as a pre-mRNA splicing factor. Involved in acute inflammatory responses including neutrophil activation and adhesion, chemoattraction of monocytes macrophages, opsonization of apoptotic neutrophils, and activation of mast cells.
Gem-associated protein 2 (GEMIN2, UniProt O14893). The SMN complex plays a catalyst role in the assembly of small nuclear ribonucleoproteins (snRNPs), the building blocks of the spliceosome. Thereby, plays an important role in the splicing of cellular pre-mRNAs. Most spliceosomal snRNPs contain a common set of Sm proteins SNRPB, SNRPD1, SNRPD2, SNRPD3, SNRPE, SNRPF and SNRPG that assemble in a heptameric protein ring on the Sm site of the small nuclear RNA to form the core snRNP. In the cytosol, the Sm proteins SNRPD1, SNRPD2, SNRPE, SNRPF and SNRPG are trapped in an inactive 6S pICln-Sm complex by the chaperone CLNS1A that controls the assembly of the core snRNP. Dissociation by the SMN complex of CLNS1A from the trapped Sm proteins and their transfer to an SMN-Sm complex triggers the assembly of core snRNPs and their transport to the nucleus.
Survival motor neuron protein (SMN1, UniProt Q16637). The SMN complex plays a catalyst role in the assembly of small nuclear ribonucleoproteins (snRNPs), the building blocks of the spliceosome. Thereby, plays an important role in the splicing of cellular pre-mRNAs. Most spliceosomal snRNPs contain a common set of Sm proteins SNRPB, SNRPD1, SNRPD2, SNRPD3, SNRPE, SNRPF and SNRPG that assemble in a heptameric protein ring on the Sm site of the small nuclear RNA to form the core snRNP. In the cytosol, the Sm proteins SNRPD1, SNRPD2, SNRPE, SNRPF and SNRPG are trapped in an inactive 6S pICln-Sm complex by the chaperone CLNS1A that controls the assembly of the core snRNP. Dissociation by the SMN complex of CLNS1A from the trapped Sm proteins and their transfer to an SMN-Sm complex triggers the assembly of core snRNPs and their transport to the nucleus. Ensures the correct splicing of U12 intron-containing genes that may be important for normal motor and proprioceptive neurons development. May also play a role in the metabolism of small nucleolar ribonucleoprotein (snoRNPs).
Small nuclear ribonucleoprotein Sm D1 (SNRPD1, UniProt P62314). Core component of the spliceosomal U1, U2, U4 and U5 small nuclear ribonucleoproteins (snRNPs), the building blocks of the spliceosome. Thereby, plays an important role in the splicing of cellular pre-mRNAs. Most spliceosomal snRNPs contain a common set of Sm proteins SNRPB, SNRPD1, SNRPD2, SNRPD3, SNRPE, SNRPF and SNRPG that assemble in an heptameric protein ring on the Sm site of the small nuclear RNA to form the core snRNP. May act as a charged protein scaffold to promote snRNP assembly or strengthen snRNP-snRNP interactions through nonspecific electrostatic contacts with RNA.
Small nuclear ribonucleoprotein Sm D2 (SNRPD2, UniProt P62316). Core component of the spliceosomal U1, U2, U4 and U5 small nuclear ribonucleoproteins (snRNPs), the building blocks of the spliceosome. Thereby, plays an important role in the splicing of cellular pre-mRNAs. Most spliceosomal snRNPs contain a common set of Sm proteins SNRPB, SNRPD1, SNRPD2, SNRPD3, SNRPE, SNRPF and SNRPG that assemble in an heptameric protein ring on the Sm site of the small nuclear RNA to form the core snRNP.
Small nuclear ribonucleoprotein Sm D3 (SNRPD3, UniProt P62318). Core component of the spliceosomal U1, U2, U4 and U5 small nuclear ribonucleoproteins (snRNPs), the building blocks of the spliceosome. Thereby, plays an important role in the splicing of cellular pre-mRNAs. Most spliceosomal snRNPs contain a common set of Sm proteins SNRPB, SNRPD1, SNRPD2, SNRPD3, SNRPE, SNRPF and SNRPG that assemble in an heptameric protein ring on the Sm site of the small nuclear RNA to form the core snRNP. As part of the U7 snRNP it is involved in histone 3'-end processing.

Enzyme or complex: SMN containing complex